MNXR144308: sterol 3beta-glucosyltransferase

Reaction: UDP (MNXM1102128) + Cholesterol 3beta-D-glucoside (MNXM167426) = UDP-alpha-D-glucose (MNXM1364019) + Cholesterol (MNXM726123)
Not balanced or not checked.
EC numbers: 2.4.1.173 (sterol 3beta-glucosyltransferase)

The same reaction in each source database:
- SABIO-RK 10334: Cholesterol + UDPglucose = UDP + Cholesterol 3beta-D-glucoside
